A drug

[Properties]
  Formula: C15H25N3O. C7H8O3S
  Exact mass: 435.2192
  Mol weight: 435.58

[Efficacy]
  Antiarrhythmic, Cardiac depressant

[Targets]
  SCN1A
  SCN2A
  SCN3A
  SCN4A
  SCN5A
  SCN8A
  SCN9A
  SCN10A
  SCN11A

This drug is Recainam tosylate (USAN).
KEGG drug D05709

[Classification]
  Target-based classification of drugs > Ion channels > Voltage-gated ion channels > Sodium channels > SCN1A
  Target-based classification of drugs > Ion channels > Voltage-gated ion channels > Sodium channels > SCN2A
  Target-based classification of drugs > Ion channels > Voltage-gated ion channels > Sodium channels > SCN3A
  Target-based classification of drugs > Ion channels > Voltage-gated ion channels > Sodium channels > SCN4A
  Target-based classification of drugs > Ion channels > Voltage-gated ion channels > Sodium channels > SCN5A
  Target-based classification of drugs > Ion channels > Voltage-gated ion channels > Sodium channels > SCN8A
  Target-based classification of drugs > Ion channels > Voltage-gated ion channels > Sodium channels > SCN9A
  Target-based classification of drugs > Ion channels > Voltage-gated ion channels > Sodium channels > SCN10A
  Target-based classification of drugs > Ion channels > Voltage-gated ion channels > Sodium channels > SCN11A

[Comment]
  Chemical structure group: DG01421

[Cross-references]
  CAS: 74752-08-2
  PubChem: 47207370
  LigandBox: D05709
